# Lysinuric protein intolerance
KEGG disease H00899
Category: Inherited metabolic disorder

Lysinuric protein intolerance (LPI) is an inherited aminoaciduria caused by defective amino acid transport at the basolateral membrane of epithelial cells in intestine and kidney. Patients affected by this disorder, in general, come to medical attention from early on in life with several significant problems including failure to thrive and intellectual impairment. LPI is caused by mutations in the SLC7A7 gene, which encodes the y+LAT-1 protein, the catalytic light chain subunit of a complex belonging to the heterodimeric amino acid transporter family.

## Genes
* SLC7A7 (solute carrier family 7 member 7)

## Pathways
* Protein digestion and absorption (hsa04974)

## Parent group
* Secondary hyperammonemia

## Classification
* Human diseases in ICD-11 classification > 05 Endocrine, nutritional or metabolic diseases > Metabolic disorders > Disorders of metabolite absorption or transport > 5C60  Disorders of amino acid absorption or transport

## Cross-references
* ICD-11: 5C60.Y
* MeSH: C562687
* OMIM: 222700

## References
* Camargo SM et al. Aminoacidurias: Clinical and molecular aspects. Kidney Int 73:918-25 (2008) doi:10.1038/sj.ki.5002790
* Sebastio G et al. Lysinuric protein intolerance: reviewing concepts on a multisystem disease. Am J Med Genet C Semin Med Genet 157:54-62 (2011) doi:10.1002/ajmg.c.30287
* Sperandeo MP et al. Lysinuric protein intolerance: update and extended mutation analysis of the SLC7A7 gene. Hum Mutat 29:14-21 (2008) doi:10.1002/humu.20589
